Frustrated phagocytosis leads to Increase, Reactive oxygen species
Key event relationship 2416, AOP-Wiki
Upstream event: Frustrated phagocytosis
Downstream event: Increase, Reactive oxygen species

Part of:
- Frustrated phagocytosis leads to malignant mesothelioma (AOP 409)